Relations of Homo sapiens NCF1C in Comparative Toxicogenomics Database, through Pathway Commons

NCF1C is affected by aristolochic acid A [PMID 33212167]; beta-naphthoflavone [PMID 32858204]; cisplatin [PMID 27594783]; crocidolite asbestos [PMID 25351596].